RHEA:56492: hederagenin + reduced [NADPH--hemoprotein reductase] + O2 = gypsogenin + oxidized [NADPH--hemoprotein reductase] + 2 H2O + H(+)

Left side:
- hederagenin [hederagenin(1−)]: CHEBI:140466; formula C30H47O4, charge -1; SMILES CC1(C)CC[C@]2(C(=O)[O-])CC[C@]3(C)C(=CC[C@@H]4[C@@]5(C)CC[C@H](O)[C@@](C)(CO)[C@@H]5CC[C@]43C)[C@@H]2C1
- reduced [NADPH--hemoprotein reductase]: GENERIC:11964; reactive part FMNH2 (CHEBI:57618)
- O2 [dioxygen]: CHEBI:15379; formula O2, charge 0; SMILES O=O
Right side:
- gypsogenin [gypsogenin(1−)]: CHEBI:140467; formula C30H45O4, charge -1; SMILES CC1(C)CC[C@]2(C(=O)[O-])CC[C@]3(C)C(=CC[C@@H]4[C@@]5(C)CC[C@H](O)[C@@](C)(C=O)[C@@H]5CC[C@]43C)[C@@H]2C1
- oxidized [NADPH--hemoprotein reductase]: GENERIC:11965; reactive part FMN (CHEBI:58210)
- H(+) [hydron]: CHEBI:15378; formula H, charge 1; SMILES [H+]
- 2 x H2O [water]: CHEBI:15377; formula H2O, charge 0; SMILES O
Reaction SMILES (left to right): [H][C@]12CC=C3[C@]4([H])CC(C)(C)CC[C@]4(C(=O)[O-])CC[C@@]3(C)[C@]1(C)CC[C@]1([H])[C@]2(C)CC[C@H](O)[C@@]1(C)CO.CC1=C(C)C=C2C(=C1)NC1=C(NC(=O)NC1=O)N2C[C@H](O)[C@H](O)[C@H](O)COP(=O)([O-])[O-].O=O>>[H][C@]12CC=C3[C@]4([H])CC(C)(C)CC[C@]4(C(=O)[O-])CC[C@@]3(C)[C@]1(C)CC[C@]1([H])[C@]2(C)CC[C@H](O)[C@@]1(C)C=O.CC1=C(C)C=C2C(=C1)/N=C1/C(=O)[N-]C(=O)N=C1N2C[C@H](O)[C@H](O)[C@H](O)COP(=O)([O-])[O-].[H]O[H].[H]O[H].[H+]
Status: approved, chemically balanced.
Comment: RHEA:56492 part of RHEA:56484

Literature: PMID:23378447
